Organism: Clostridium novyi (strain NT)

Sub-pathway: phosphatidylethanolamine from CDP-diacylglycerol
Step 2 of 2: Phosphatidylserine decarboxylase proenzyme, gene psd (NT01CX_0831), UniProt A0Q3R9, EC 4.1.1.65
  a 1,2-diacyl-sn-glycero-3-phospho-L-serine + H(+) = a 1,2-diacyl-sn-glycero-3-phosphoethanolamine + CO2 [RHEA:20828]
  Cofactors: pyruvate
  Location: Cell membrane; Peripheral membrane protein
  Function: Catalyzes the formation of phosphatidylethanolamine (PtdEtn) from phosphatidylserine (PtdSer).
  Evidence for the pathway: by sequence model

Pathway: phosphatidylethanolamine biosynthesis (phospholipid metabolism) in Clostridium novyi (strain NT).
